Pathway: tricarboxylic acid cycle
Organism: Homo sapiens (Human)

Class: Carbohydrate metabolism

Member: Dihydrolipoyllysine-residue succinyltransferase component of 2-oxoglutarate dehydrogenase complex, mitochondrial, gene DLST, UniProt P36957, EC 2.3.1.61
  N(6)-[(R)-S(8)-succinyldihydrolipoyl]-L-lysyl-[protein] + CoA => N(6)-[(R)-dihydrolipoyl]-L-lysyl-[protein] + succinyl-CoA [RHEA:15213] PMID:30929736
  Cofactors: (R)-lipoate
  Location: Mitochondrion matrix. Nucleus
  Function: Dihydrolipoamide succinyltransferase (E2) component of the 2-oxoglutarate dehydrogenase complex. The 2-oxoglutarate dehydrogenase complex catalyzes the overall conversion of 2-oxoglutarate to succinyl-CoA and CO(2). The 2-oxoglutarate dehydrogenase complex is mainly active in the mitochondrion (PubMed:29211711, PubMed:30929736). A fraction of the 2-oxoglutarate dehydrogenase complex also localizes in the nucleus and is required for lysine succinylation of histones: associates with KAT2A on chromatin and provides succinyl-CoA to histone succinyltransferase KAT2A (PubMed:29211711).
  Evidence for the pathway: experimental (PMID:30929736)
Member: Succinate dehydrogenase cytochrome b560 subunit, mitochondrial, gene SDHC, UniProt Q99643
  Cofactors: heme b
  Location: Mitochondrion inner membrane; Multi-pass membrane protein
  Function: Membrane-anchoring subunit of succinate dehydrogenase (SDH) that is involved in complex II of the mitochondrial electron transport chain and is responsible for transferring electrons from succinate to ubiquinone (coenzyme Q) (PubMed:9533030). SDH also oxidizes malate to the non-canonical enol form of oxaloacetate, enol-oxaloacetate (By similarity). Enol-oxaloacetate, which is a potent inhibitor of the succinate dehydrogenase activity, is further isomerized into keto-oxaloacetate (By similarity).
  Evidence for the pathway: experimental (PMID:9533030)
Member: Succinate dehydrogenase [ubiquinone] cytochrome b small subunit, mitochondrial, gene SDHD, UniProt O14521
  Location: Mitochondrion inner membrane; Multi-pass membrane protein
  Function: Membrane-anchoring subunit of succinate dehydrogenase (SDH) that is involved in complex II of the mitochondrial electron transport chain and is responsible for transferring electrons from succinate to ubiquinone (coenzyme Q) (PubMed:10482792, PubMed:9533030). SDH also oxidizes malate to the non-canonical enol form of oxaloacetate, enol-oxaloacetate (By similarity). Enol-oxaloacetate, which is a potent inhibitor of the succinate dehydrogenase activity, is further isomerized into keto-oxaloacetate (By similarity).
  Evidence for the pathway: experimental (PMID:10482792, PMID:9533030)

Sub-pathway: isocitrate from oxaloacetate
Step 1 of 2: Citrate synthase, mitochondrial, gene CS, UniProt O75390, EC 2.3.3.1
  oxaloacetate + acetyl-CoA + H2O = citrate + CoA + H(+) [RHEA:16845] PMID:31141475
  Location: Mitochondrion matrix
Step 2 of 2: Aconitate hydratase, mitochondrial, gene ACO2, UniProt Q99798, EC 4.2.1.3
  citrate = D-threo-isocitrate [RHEA:10336]
  citrate => cis-aconitate + H2O [RHEA:10228]
  cis-aconitate + H2O => D-threo-isocitrate [RHEA:22144]
  Cofactors: [4Fe-4S] cluster
  Location: Mitochondrion matrix
  Evidence for the pathway: experimental (PMID:41763199)

Sub-pathway: succinate from succinyl-CoA (ligase route)
Step 1 of 1: Succinate--CoA ligase [ADP-forming] subunit beta, mitochondrial, gene SUCLA2, UniProt Q9P2R7, EC 6.2.1.5, 6.2.1.-, 6.2.1.9
  succinate + ATP + CoA = succinyl-CoA + ADP + phosphate [RHEA:17661] PMID:15877282, PMID:34492704, PMID:40108300
  (S)-malate + ATP + CoA = (S)-malyl-CoA + ADP + phosphate [RHEA:26193] PMID:40108300
  Cofactors: Mg(2+)
  Regulation: Inhibited by itaconate.
  Location: Mitochondrion
  Evidence for the pathway: curator inference (PMID:15877282)
Step 1 of 1: Succinate--CoA ligase [ADP/GDP-forming] subunit alpha, mitochondrial, gene SUCLG1, UniProt P53597, EC 6.2.1.4, 6.2.1.5, 6.2.1.-, 6.2.1.9
  succinate + ATP + CoA = succinyl-CoA + ADP + phosphate [RHEA:17661] PMID:34492704, PMID:40108300
  GTP + succinate + CoA = succinyl-CoA + GDP + phosphate [RHEA:22120] PMID:40108300
  (S)-malate + ATP + CoA = (S)-malyl-CoA + ADP + phosphate [RHEA:26193] PMID:40108300
  Regulation: Inhibited by itaconate.
  Location: Mitochondrion
  Evidence for the pathway: by sequence model
Step 1 of 1: Succinate--CoA ligase [GDP-forming] subunit beta, mitochondrial, gene SUCLG2, UniProt Q96I99, EC 6.2.1.4, 6.2.1.-
  GTP + succinate + CoA = succinyl-CoA + GDP + phosphate [RHEA:22120] PMID:40108300
  Cofactors: Mg(2+)
  Location: Mitochondrion
  Function: GTP-specific succinyl-CoA synthetase functions in the citric acid cycle (TCA), coupling the hydrolysis of succinyl-CoA to the synthesis of GTP and thus represents the only step of substrate-level phosphorylation in the TCA (PubMed:40108300). The beta subunit provides nucleotide specificity of the enzyme and binds the substrate succinate, while the binding sites for coenzyme A and phosphate are found in the alpha subunit (By similarity). Also able to act as a GTP-specific itaconyl- and malyl-CoA synthetase (PubMed:40108300).
  Evidence for the pathway: by sequence model

Sub-pathway: fumarate from succinate (eukaryal route)
Step 1 of 1: Succinate dehydrogenase [ubiquinone] flavoprotein subunit, mitochondrial, gene SDHA, UniProt P31040, EC 1.3.5.1, 1.1.5.-
  a ubiquinone + succinate = a ubiquinol + fumarate [RHEA:13713] PMID:10746566, PMID:24781757
  (R)-malate + a quinone => enol-oxaloacetate + a quinol [RHEA:79827]
  (S)-malate + a quinone => enol-oxaloacetate + a quinol [RHEA:79831]
  Cofactors: FAD
  Regulation: Enol-oxaloacetate inhibits the succinate dehydrogenase activity.
  Location: Mitochondrion inner membrane; Peripheral membrane protein; Matrix side
  Evidence for the pathway: curator inference (PMID:24781757)
Step 1 of 1: Succinate dehydrogenase [ubiquinone] iron-sulfur subunit, mitochondrial, gene SDHB, UniProt P21912, EC 1.3.5.1, 1.1.5.-
  a quinone + succinate = fumarate + a quinol [RHEA:40523] PMID:26925370, PMID:27604842
  (R)-malate + a quinone => enol-oxaloacetate + a quinol [RHEA:79827]
  (S)-malate + a quinone => enol-oxaloacetate + a quinol [RHEA:79831]
  Cofactors: [2Fe-2S] cluster, [3Fe-4S] cluster, [4Fe-4S] cluster
  Regulation: Enol-oxaloacetate inhibits the succinate dehydrogenase activity.
  Location: Mitochondrion inner membrane; Peripheral membrane protein; Matrix side
  Evidence for the pathway: experimental (PMID:26925370, PMID:27604842)

Sub-pathway: (S)-malate from fumarate
Step 1 of 1: Fumarate hydratase, mitochondrial, gene FH, UniProt P07954, EC 4.2.1.2
  (S)-malate = fumarate + H2O [RHEA:12460] PMID:30761759, PMID:30718813
  fumarate + H2O => (S)-malate [RHEA:12460]
  (S)-malate => fumarate + H2O [RHEA:12460]
  Location: [Isoform Mitochondrial]: Mitochondrion. [Isoform Cytoplasmic]: Cytoplasm, cytosol. Nucleus. Chromosome
  Function: Catalyzes the reversible stereospecific interconversion of fumarate to L-malate (PubMed:30761759). Experiments in other species have demonstrated that specific isoforms of this protein act in defined pathways and favor one direction over the other (Probable).
  Function: [Isoform Mitochondrial]: Catalyzes the hydration of fumarate to L-malate in the tricarboxylic acid (TCA) cycle to facilitate a transition step in the production of energy in the form of NADH.
  Function: [Isoform Cytoplasmic]: Catalyzes the dehydration of L-malate to fumarate (By similarity). Fumarate metabolism in the cytosol plays a role during urea cycle and arginine metabolism; fumarate being a by-product of the urea cycle and amino-acid catabolism (By similarity). Also plays a role in DNA repair by promoting non-homologous end-joining (NHEJ) (PubMed:20231875, PubMed:26237645). In response to DNA damage and phosphorylation by PRKDC, translocates to the nucleus and accumulates at DNA double-strand breaks (DSBs): acts by catalyzing formation of fumarate, an inhibitor of KDM2B histone demethylase activity, resulting in enhanced dimethylation of histone H3 'Lys-36' (H3K36me2) (PubMed:26237645).
  Evidence for the pathway: by similarity
